Reactions and enzymes of one metabolic pathway
- uronate dehydrogenase (EC 1.1.1.203): beta-D-galacturonate + NAD+ = D-galactaro-1,5-lactone + NADH + H+
   note: natural substrates
   ids: MetaCyc URONATE-DEHYDROGENASE-RXN; BRENDA BR29251
-  (EC 3.1.1.M28): D-galactaro-1,5-lactone + H2O = galactarate + H+
   note: natural substrates
   ids: MetaCyc RXN-23374
Gene names in square brackets are Swiss-Prot proteins with that EC number.

Pathway: D-galacturonate degradation III (MetaCyc pathway; reactions matched in BKMS-react)